Relations of Homo sapiens H4C16 in Comparative Toxicogenomics Database, through Pathway Commons
Gene-to-gene relations here were derived automatically, often by joining two papers through a shared chemical. They need not mean that one gene acts on the other.

H4C16 has its state changed by AHCY [PMID 17698632, 18487201]; ALDH1A1 [PMID 17079450, 27793605]; ALDH1A2 [PMID 10862743, 12547725, 16166285, 16368932, 16818722, 16982809 and 4 more]; ALDH1A3 [PMID 16207763, 16836633, 17079450, 17473173, 17526768, 18831967 and 1 more]; AQP7 [PMID 11972053, 32406909]; AQP9 [PMID 11972053, 19341753, 32406909]; AS3MT [PMID 28537708, 32406909]; CES1 [PMID 15657354, 18499340]; CTSL [PMID 23968587, 32406909]; CYP26A1 [PMID 17079450, 18059332]; CYP26B1 [PMID 17079450, 29379198]; DDC [PMID 11445284, 17698632]; FLOT1 [PMID 22669515, 25895662]; FLOT2 [PMID 22669515, 25895662]; GH1 [PMID 17311540, 17324600, 17698632]; GSTO1 [PMID 16930657, 32406909]; HCAR2 [PMID 16386710, 17079450]; HCAR3 [PMID 16386710, 17079450]; HMOX1 [PMID 17079450, 21660147]; IL1B [PMID 15382119]; MTHFR [PMID 7647779, 17698632, 19646848]; OGA; PNP [PMID 12928150, 19248796, 32406909]; PPARG [PMID 17079450]; PTGDS [PMID 16386710, 17079450].
H4C16 has its state changed by PTGS1 [PMID 16386710, 17079450]; RDH10 [PMID 16982809, 17079450]; SDR16C5 [PMID 17079450, 27793605]; SELENBP1 [PMID 15964820, 29255262]; SLC28A1 [PMID 17698632, 19139132]; SLCO1B1 [PMID 16479312, 32406909]; TNF.
H4C16 is affected by 1-chloro-2,4-dinitrobenzene [PMID 29267982]; 17beta-estradiol [PMID 16489025]; 2,3,7,8-tetrachlorodibenzodioxine [PMID 16489025, 19056653]; 5-aza-2'-deoxycytidine [PMID 15657354, 19221000]; 5-azacytidine [PMID 17698632]; 9-cis-retinoic acid [PMID 15964820]; CGP 52608 [PMID 28238834]; N(alpha)-methyl-L-tryptophan [PMID 31054353]; N-benzyloxycarbonyl-L-leucyl-L-leucyl-L-leucinal [PMID 15857753]; Salmeterol xinafoate [PMID 15531761]; acetylsalicylic acid [PMID 16893520]; all-trans-retinoic acid [PMID 7501971, 16613989, 16845368, 17079450, 17185360, 17428788 and 5 more]; arsenite(3-) [PMID 23974009, 32406909]; benzo[a]pyrene [PMID 27901495]; budesonide [PMID 18951874]; butyric acid [PMID 15103026]; cadmium atom [PMID 35301059]; chloromethylisothiazolinone [PMID 29267982]; cinnamaldehyde [PMID 29267982]; cisplatin [PMID 27392435]; cyclosporin A [PMID 22147139]; dexamethasone [PMID 12070353, 15382119]; dimethyl sulfoxide [PMID 15964820]; doxorubicin [PMID 29803840]; entinostat [PMID 15059916].
H4C16 is affected by enzyme inhibitor [PMID 23301498]; ethanol [PMID 28986285]; fluticasone [PMID 15531761]; fonofos [PMID 22847954]; homocysteine [PMID 17698632]; hydrogen peroxide [PMID 18951874]; lipopolysaccharide [PMID 15382119]; methoxyacetic acid [PMID 15103026, 18199887]; methylarsonous acid [PMID 19732783]; mocetinostat [PMID 19215824]; nickel dichloride [PMID 16522665]; ozone [PMID 35430440]; panobinostat [PMID 19215824]; parathion [PMID 22847954]; progesterone [PMID 15857753, 16888808]; quizartinib [PMID 34665271]; ribonucleotide; silicon dioxide [PMID 23806026, 25895662]; sodium arsenite [PMID 19732783]; terbufos [PMID 22847954]; theophylline [PMID 18951874]; trichostatin A [PMID 12070353, 16009488, 16740727, 17330857, 17698632, 19503093]; urethane [PMID 28818685]; valproic acid [PMID 15103026, 19924110].
H4C16 is in a complex with CCNA1; CSF2; G3BP1; MGMT; PLAUR; PTEN; PTGS2; RARB; RBP1; RORA; SLC1A2; TGM2.